Mpv17l (MGI:MGI:2135951)
GO-CAM causal activity model. Organism: Mus musculus.

Other statements:
- Mpv17l (located in mitochondrion) [PMID 18614015]